DHX9: innate immunity interactions
Curated in InnateDB. Organism: Homo sapiens.

- CTNNB1 physically interacts with DHX9 (physical interaction). coimmunoprecipitation, epithelial cell, colorectal adenocarcinoma cell line, PMID 16230076
- Complex of 37 interactors (physical association). anti tag coimmunoprecipitation, epithelial cell, embryonic kidney cell line, PMID 21903422
- DHX9 interacts with EIF2AK2 (physical association). coimmunoprecipitation, monocyte, peripheral blood, PMID 19229320; affinity chromatography technology, PMID 21903422; affinity chromatography technology, PMID 19229320
- EED interacts with DHX9 (physical association). anti bait coimmunoprecipitation, epithelial cell, prostate gland, PMID 24457600; affinity chromatography technology, PMID 24457600
- EZH2 interacts with DHX9 (physical association). anti bait coimmunoprecipitation, epithelial cell, prostate gland, PMID 24457600; affinity chromatography technology, PMID 24457600
- NFKBIL1 interacts with DHX9 (physical association). anti bait coimmunoprecipitation, epithelial cell, embryonic kidney cell line, PMID 17855452
- NFKBIL1 physically interacts with DHX9 (physical interaction). unspecified method, epithelial cell, cervical cancer cell line, PMID 17855452
- RNF2 interacts with DHX9 (physical association). anti bait coimmunoprecipitation, epithelial cell, prostate gland, PMID 24457600; affinity chromatography technology, PMID 24457600
- STAU1 interacts with DHX9 (physical association). tandem affinity purification, epithelial cell, embryonic kidney cell line, PMID 16049941; tandem affinity purification, epithelial cell, embryonic kidney cell line, PMID 15121898; affinity chromatography technology, PMID 23125841
- SUZ12 interacts with DHX9 (physical association). anti bait coimmunoprecipitation, epithelial cell, prostate gland, PMID 24457600; affinity chromatography technology, PMID 24457600